Organism: Treponema pallidum subsp. pallidum (strain SS14)

Sub-pathway: 1-deoxy-D-xylulose 5-phosphate from D-glyceraldehyde 3-phosphate and pyruvate
Step 1 of 1: 1-deoxy-D-xylulose-5-phosphate synthase, gene dxs (TPASS_0824), UniProt B2S462, EC 2.2.1.7
  D-glyceraldehyde 3-phosphate + pyruvate + H(+) = 1-deoxy-D-xylulose 5-phosphate + CO2 [RHEA:12605]
  Cofactors: Mg(2+), thiamine diphosphate
  Evidence for the pathway: by sequence model

Pathway: 1-deoxy-D-xylulose 5-phosphate biosynthesis (metabolic intermediate biosynthesis) in Treponema pallidum subsp. pallidum (strain SS14).
